RHEA:69691: a ganglioside GA1 + UDP-N-acetyl-alpha-D-glucosamine = a ganglioside beta-D-GlcNAc-(1->6)-GA1 + UDP + H(+)

Left side:
- a ganglioside GA1 [β-D-galactosyl-(1→3)-N-acetyl-β-D-galactosaminyl-(1→4)-β-D-galactosyl-(1→4)-β-D-glucosyl-(1↔1')-Cer]: CHEBI:88069; formula C30H50N2O23R2, charge 0; SMILES *C(=O)N[C@@H](CO[C@@H]1O[C@H](CO)[C@@H](O[C@@H]2O[C@H](CO)[C@H](O[C@@H]3O[C@H](CO)[C@H](O)[C@H](O[C@@H]4O[C@H](CO)[C@H](O)[C@H](O)[C@H]4O)[C@H]3NC(C)=O)[C@H](O)[C@H]2O)[C@H](O)[C@H]1O)[C@@H](*)O
- UDP-N-acetyl-alpha-D-glucosamine [UDP-N-acetyl-α-D-glucosamine(2−)]: CHEBI:57705; formula C17H25N3O17P2, charge -2; SMILES CC(=O)N[C@H]1[C@@H](OP(=O)([O-])OP(=O)([O-])OC[C@H]2O[C@@H](n3ccc(=O)[nH]c3=O)[C@H](O)[C@@H]2O)O[C@H](CO)[C@@H](O)[C@@H]1O
Right side:
- a ganglioside beta-D-GlcNAc-(1->6)-GA1 [β-D-galactosyl-(1→3)-[N-acetyl-β-D-glucosaminyl-(1→6)]-N-acetyl-β-D-galactosaminyl-(1→4)-β-D-galactosyl-(1→4)-β-D-glucosyl-(1↔1')-Cer]: CHEBI:187897; formula C38H63N3O28R2, charge 0; SMILES *C(=O)N[C@@H](CO[C@@H]1O[C@H](CO)[C@@H](O[C@@H]2O[C@H](CO)[C@H](O[C@@H]3O[C@H](CO[C@@H]4O[C@H](CO)[C@@H](O)[C@H](O)[C@H]4NC(C)=O)[C@H](O)[C@H](O[C@@H]4O[C@H](CO)[C@H](O)[C@H](O)[C@H]4O)[C@H]3NC(C)=O)[C@H](O)[C@H]2O)[C@H](O)[C@H]1O)[C@@H](*)O
- UDP [UDP(3−)]: CHEBI:58223; formula C9H11N2O12P2, charge -3; SMILES O=c1ccn([C@@H]2O[C@H](COP(=O)([O-])OP(=O)([O-])[O-])[C@@H](O)[C@H]2O)c(=O)[nH]1
- H(+) [hydron]: CHEBI:15378; formula H, charge 1; SMILES [H+]
Reaction SMILES (left to right): *C(=O)N[C@@H](CO[C@@H]1O[C@H](CO)[C@@H](O[C@@H]2O[C@H](CO)[C@H](O[C@@H]3O[C@H](CO)[C@H](O)[C@H](O[C@@H]4O[C@H](CO)[C@H](O)[C@H](O)[C@H]4O)[C@H]3NC(C)=O)[C@H](O)[C@H]2O)[C@H](O)[C@H]1O)[C@@H](*)O.CC(=O)N[C@H]1[C@@H](OP(=O)([O-])OP(=O)([O-])OC[C@H]2O[C@@H](N3C=CC(=O)NC3=O)[C@H](O)[C@@H]2O)O[C@H](CO)[C@@H](O)[C@@H]1O>>*C(=O)N[C@@H](CO[C@@H]1O[C@H](CO)[C@@H](O[C@@H]2O[C@H](CO)[C@H](O[C@@H]3O[C@H](CO[C@@H]4O[C@H](CO)[C@@H](O)[C@H](O)[C@H]4NC(C)=O)[C@H](O)[C@H](O[C@@H]4O[C@H](CO)[C@H](O)[C@H](O)[C@H]4O)[C@H]3NC(C)=O)[C@H](O)[C@H]2O)[C@H](O)[C@H]1O)[C@@H](*)O.O=C1C=CN([C@@H]2O[C@H](COP(=O)([O-])OP(=O)([O-])[O-])[C@@H](O)[C@H]2O)C(=O)N1.[H+]
Status: approved, chemically balanced.
General form of 1 reaction(s):
- a ganglioside GA1 (d18:1(4E)) + UDP-N-acetyl-alpha-D-glucosamine = a ganglioside beta-D-GlcNAc-(1->6)-GA1(d18:1(4E)) + UDP + H(+) (RHEA:80039)

Enzymes curated in Swiss-Prot (3 proteins, 3 organisms):
- Mus musculus (Mouse): Gcnt1, Beta-1,3-galactosyl-O-glycosyl-glycoprotein beta-1,6-N-acetylglucosaminyltransferase (Q09324; physiological direction left-to-right; experimental; PMID:7983056)
- Bos taurus (Bovine): GCNT1, Beta-1,3-galactosyl-O-glycosyl-glycoprotein beta-1,6-N-acetylglucosaminyltransferase (Q92180; physiological direction left-to-right; by similarity)
- Homo sapiens (Human): GCNT1, Beta-1,3-galactosyl-O-glycosyl-glycoprotein beta-1,6-N-acetylglucosaminyltransferase (Q02742; physiological direction left-to-right; by similarity)

Literature: PMID:7983056
